MNXR196534: R306-RXN.c

Reaction: Acetylpyruvate + H(+) + acetate = 2,4,6-trioxoheptanoate + H2O
Mass and charge balanced.
Compounds:
- Acetylpyruvate (MNXM1369322; seedM:cpd01443), C5H5O4, charge -1, SMILES CC(O)=CC(=O)C(=O)[O-]
- H(+) (MNXM1; mnx:PROTON), H, charge 1, SMILES [H+]
- acetate (MNXM26; chebi:30089), C2H3O2, charge -1, SMILES CC(=O)[O-]
- 2,4,6-trioxoheptanoate (MNXM1372606; seedM:cpd24618), C7H7O5, charge -1, SMILES CC(O)=CC(=O)CC(=O)C(=O)[O-]
- H2O (WATER; mnx:WATER), H2O, charge 0, SMILES [H]O[H]

The same reaction in each source database:
- ModelSEED rxn20707 (R306-RXN.c): H2O + 2,4,6-trioxoheptanoate = Acetate + H+ + Acetylpyruvate
